Org 27569
Type: chemical
Organism: Homo sapiens
Identifier: CID:44828492

Targets:
- Org 27569 (chemical) down-regulates CNR1 by chemical inhibition. Other